Ligand: D-serine
Type: metabolite

Targets:
- GluN1 [GRIN1] (agonist, non-selective; human)
- GluN2A [GRIN2A] (agonist, non-selective; human; GluN2D > GluN2C > GluN2B > GluN2A)
- GluN2B [GRIN2B] (agonist, non-selective; human; GluN2D > GluN2C > GluN2B > GluN2A)
- GluN2C [GRIN2C] (agonist, non-selective; human; GluN2D > GluN2C > GluN2B > GluN2A)
- GluN2D [GRIN2D] (agonist, non-selective; human; GluN2D > GluN2C > GluN2B > GluN2A)